# 1-Carboxybiuret <=> Biuret + CO2
KEGG reaction R12335

[Equation]
1-Carboxybiuret <=> Biuret + CO2

[Compounds]
CO2 (C00011, CO2)
Biuret (C06555, C2H5N3O2)
1-Carboxybiuret (C22084, C3H5N3O4)

[Substrate-product pairs]
Biuret / 1-Carboxybiuret (RC00378)

[Pathways]
Atrazine degradation (map00791)
Metabolic pathways (map01100)
Microbial metabolism in diverse environments (map01120)

[Comment]
spontaneous

[Cross-references]
RHEA: 70358
